Pathway figure: Formation of HPB-releasing DNA adducts from NNK and NNN
Paper: High Level of Tobacco Carcinogen–Derived DNA Damage in Oral Cells Is an Independent Predictor of Oral/Head and Neck Cancer Risk in Smokers. Samir S. Khariwala, et al. Cancer Prev Res (Phila). ;10(9):507-513. PMC5712492, F1

Caption: Formation of HPB-releasing DNA adducts from NNK and NNN. The metabolic pathway by which nitrosamines are converted to reactive intermediates, which then bind DNA and release HPB.
